Pathway figure: Pathway enrichment analysis
Paper: High Levels of Prebiotic Resistant Starch in Diet Modulate a Specific Pattern of miRNAs Expression Profile Associated to a Better Overall Survival in Pancreatic Cancer. Nadia Trivieri, et al. Biomolecules. 2021 Jan;11(1):26. PMC7824309, F3
Possible Homo sapiens genes, matched automatically to the figure's text: PEMT, EGF, GER

Caption: Pathway enrichment analysis. (A) Schematic pancreatic adenocarcinoma signaling network generated from IPA analysis based on differentially miRNA-target genes in mice bearing pancreatic tumor and fed with ERSD versus normal nutriment. Upregulated genes, as revealed by fold-change analysis, are red colored. Color intensity indicates the score of upregulation. (B) IPA analysis depicting that either NF-kB or TGFβ pathways are activated in pancreatic cancer tissues of mice fed with control diet, leading to the stimulation of tumor growth and invasion, gene expression, and loss of growth inhibitory effects of TGFβ. Genes predicted to be activated (orange-colored) and inhibited (blue-colored) when comparing miRNA-target genes of mice fed with ERSD versus control diet are shown. Color intensity indicates higher absolute z-score.
